RDH16, retinol dehydrogenase 16 (all-trans) (Homo sapiens)
==========================================================

Lipid-related gene in the LIPID MAPS Proteome Database (LMP000318). Gene ID 8608. UniProt O75452.

Synonyms: RODH-4; SDR9C8
Alternate names: retinol dehydrogenase 16; sterol/retinol dehydrogenase; retinol dehydrogenase 16 (all-trans and 13-cis); microsomal NAD+-dependent retinol dehydrogenase 4; microsomal NAD(+)-dependent retinol dehydrogenase 4; short chain dehydrogenase/reductase family 9C, member 8
Map Location: 12q13.3
EC Number: 1.1.-.-
Biophysicochemical Properties: Kinetic parameters: KM=0.14 uM for androsterone ; KM=0.22 uM for androstanediol ; KM=0.80 uM for dihydrotestosterone ; KM=0.13 uM for NAD ; KM=190 uM for NADP ;
Enzyme Regulation: Inhibited by citral, perillyl alcohol, geraniol, farnesol and geranyl geraniol.
Function: Oxidoreductase with a preference for NAD. Oxidizes all- trans-retinol and 13-cis-retinol to the corresponding aldehydes. Has higher activity towards CRBP-bound retinol than with free retinol. Oxidizes 3-alpha-hydroxysteroids. Oxidizes androstanediol and androsterone to dihydrotestosterone and androstanedione. Can also catalyze the reverse reaction. {ECO
Induction: Transiently up-regulated by retinoic acid.
Ptm: Not N-glycosylated.
Similarity: Belongs to the short-chain dehydrogenases/reductases (SDR) family.
Subcellular Location: Microsome membrane; Single-pass type IV membrane protein. Endoplasmic reticulum membrane ; Single-pass type IV membrane protein .
Tissue Specificity: Highly expressed in adult liver (at protein level). Detected in endometrium, liver and foreskin. Detected in the spineous layers of adult skin, and at lower levels in basal and granular skin layers. Detected in fetal liver and lung. {ECO
KEGG pathways: Metabolic pathways; Retinol metabolism
Reactome pathways: The canonical retinoid cycle in rods (twilight vision); Visual phototransduction
GO function: electron carrier activity (TAS); retinol dehydrogenase activity (TAS)
GO process: lipid metabolic process (TAS)
GO component: endoplasmic reticulum (IEA); integral component of membrane (IEA); intracellular membrane-bounded organelle (TAS)
Domains: Glucose/ribitol dehydrogenase; NAD(P)-binding domain; Short-chain dehydrogenase/reductase SDR; Short-chain dehydrogenase/reductase, conserved site